Reaction: 24 UDP (MNXM1102128) + Anteisoheptadecanoyllipoteichoic acid (n=24), linked, N-acetyl-D-glucosamine (MNXM8308) = 24 UDP-N-acetyl-alpha-D-glucosamine (MNXM1104529) + Anteisoheptadecanoyllipoteichoic acid (n=24), linked, unsubstituted (MNXM5622)
Not balanced or not checked.
Compounds:
- UDP (MNXM1102128; chebi:58223), C9H11N2O12P2, charge -3, SMILES O=C1C=CN([C@@H]2O[C@H](COP(=O)([O-])OP(=O)([O-])[O-])[C@@H](O)[C@H]2O)C(=O)N1
- Anteisoheptadecanoyllipoteichoic acid (n=24), linked, N-acetyl-D-glucosamine (MNXM8308; seedM:cpd15768)
- UDP-N-acetyl-alpha-D-glucosamine (MNXM1104529; chebi:57705), C17H25N3O17P2, charge -2, SMILES CC(=O)N[C@H]1[C@@H](OP(=O)([O-])OP(=O)([O-])OC[C@H]2O[C@@H](N3C=CC(=O)NC3=O)[C@H](O)[C@@H]2O)O[C@H](CO)[C@@H](O)[C@@H]1O
- Anteisoheptadecanoyllipoteichoic acid (n=24), linked, unsubstituted (MNXM5622; seedM:cpd15750)

The same reaction in each source database:
- ModelSEED: 24 UDP-N-acetylglucosamine + Anteisoheptadecanoyllipoteichoic acid (n=24), linked, unsubstituted = 24 UDP + Anteisoheptadecanoyllipoteichoic acid (n=24), linked, N-acetyl-D-glucosamine

Names: anteisoheptadecanoyl-lipoteichoic acid synthesis (n=24), linked, N-acetylglucosamine substituted
EC numbers: 2.7.8.-
Source identifiers: ModelSEED rxn10311
MetaNetX MNXR136307
